Pathway figure: EphB4, TNFR2 and ERK/MAPK signaling pathways
Paper: EphB4/ TNFR2/ERK/MAPK signaling pathway comprises a signaling axis to mediate the positive effect of TNF-α on osteogenic differentiation. Yu Zhang, et al. BMC Mol Cell Biol. 2020;21:29. PMC7164363, F7
Text mining of the figure suggests these Homo sapiens genes: TRAF3, TRAF2, ELK1

Caption: Schematic diagram of the EphB4, TNFR2 and ERK/MAPK signaling pathways. A low concentration of TNF-α first enhances the expression of EphB4, which in turn promoted the expression of TNFR2. The elevated TNFR2 level leads to the activation of the ERK signaling pathway, which eventually enhances the osteogenic differentiation of MC3T3-E1 cells. TNFR2, tumor necrosis factor receptor 2; TNF-α, tumor necrosis factor-alpha; MAPK, mitogen-activated protein kinase; ERK, extracellular signal regulated kinase
